Candidate Homo sapiens genes, from OCR of the figure and alias matching: ATF4, STAT3, PRODH, MTOR, OAT

Caption: A Regulation of the proline metabolic pathway is supported by the activity of numerous signaling pathways (→). Feedback inhibition loops (--|) also contribute to regulate the rate of the proline metabolism pathway. B The proline metabolic pathway enzymes regulate signaling activity of numerous pathways both positively (→) and negatively (--|).
Paper: The Janus-like role of proline metabolism in cancer. Lynsey Burke, et al. Cell Death Discov. 2020;6:104. PMC7560826, F3
Pathway figure: Janus-like role of proline metabolism in cancer
